Selenocompound metabolism in an unnamed organism
Subsystem of hp26695 (BioModels MODEL2404260001), a genome-scale metabolic model of an unnamed organism. It holds 1 reaction and 1 gene.
The model assigns no subsystems; reactions are grouped by the KEGG pathway of their KEGG reaction, so a group may be only a fragment of its pathway.

1. Selenocysteine synthase (SELCYSS), EC 2.9.1.1
   Selenophosphate + L-Seryl-tRNA(Sec) -> L-Selenocysteinyl-tRNA(Sec) + Phosphate + H+  (cytosol)
   Genes: selA